MNXR204543: reaction in the MetaNetX namespace

Reaction: NADH (MNXM10) + acetyl-CoA (MNXM1104266) + deoxy-fluvastatin-dinor (MNXM1582304) + H2O2 (MNXM732620) = (3R,5S)-fluvastatin (MNXM1368308) + CoA (MNXM727276) + NAD(+) (MNXM8) + H2O (WATER)
Not balanced or not checked.
Compounds:
- NADH (MNXM10; chebi:57945), C21H27N7O14P2, charge -2, SMILES NC(=O)C1=CN([C@@H]2O[C@H](COP(=O)([O-])OP(=O)([O-])OC[C@H]3O[C@@H](N4C=NC5=C4N=CN=C5N)[C@H](O)[C@@H]3O)[C@@H](O)[C@H]2O)C=CC1
- acetyl-CoA (MNXM1104266; chebi:57288), C23H34N7O17P3S, charge -4, SMILES CC(=O)SCCNC(=O)CCNC(=O)[C@H](O)C(C)(C)COP(=O)([O-])OP(=O)([O-])OC[C@H]1O[C@@H](N2C=NC3=C2N=CN=C3N)[C@H](O)[C@@H]1OP(=O)([O-])[O-]
- deoxy-fluvastatin-dinor (MNXM1582304; vmhM:deoxfvs), C22H21FNNaO2, charge 0, SMILES CC(C)N1C2=CC=CC=C2C(C2=CC=C(F)C=C2)=C1C=CCCC(=O)[O-].[Na+]
- H2O2 (MNXM732620; chebi:16240), H2O2, charge 0, SMILES [H]OO[H]
- (3R,5S)-fluvastatin (MNXM1368308; chebi:38565), C24H26FNO4, charge 0, SMILES CC(C)N1C2=C(C=CC=C2)C(C2=CC=C(F)C=C2)=C1/C=C/[C@@H](O)C[C@@H](O)CC(=O)O
- CoA (MNXM727276; chebi:57287), C21H32N7O16P3S, charge -4, SMILES CC(C)(COP(=O)([O-])OP(=O)([O-])OC[C@H]1O[C@@H](N2C=NC3=C2N=CN=C3N)[C@H](O)[C@@H]1OP(=O)([O-])[O-])[C@@H](O)C(=O)NCCC(=O)NCCS
- NAD(+) (MNXM8; chebi:57540), C21H26N7O14P2, charge -1, SMILES NC(=O)C1=CC=C[N+]([C@@H]2O[C@H](COP(=O)([O-])OP(=O)([O-])OC[C@H]3O[C@@H](N4C=NC5=C4N=CN=C5N)[C@H](O)[C@@H]3O)[C@@H](O)[C@H]2O)=C1
- H2O (WATER; mnx:WATER), H2O, charge 0, SMILES [H]O[H]

The same reaction in each source database:
- VMH DEOXFVShc: Nicotinamide adenine dinucleotide + Coenzyme A + Water + fluvastatin => h + Nicotinamide adenine dinucleotide - reduced + Acetyl-CoA + Hydrogen peroxide + deoxy-fluvastatin-dinor
